7,8-Dihydroxykynurenate
KEGG compound C01111

[Properties]
- Formula: C10H7NO5
- Exact mass: 221.0324
- Mol weight: 221.17

[Reactions]
- 7,8-Dihydro-7,8-dihydroxykynurenate + NAD+ <=> 7,8-Dihydroxykynurenate + NADH + H+ (R03251, EC 1.3.1.18)
- 7,8-Dihydroxykynurenate + Oxygen <=> 5-(3'-Carboxy-3'-oxopropenyl)-4,6-dihydroxypicolinate (R03253, EC 1.13.11.10)

[Pathways]
- Tryptophan metabolism (map00380)

[Cross-references]
- PubChem: 4343
- ChEBI: 17508
- J-GLOBAL: J2.380.286D
